Protein glycosylation in Streptococcus pneumoniae serotype 4 (strain ATCC BAA-334 / TIGR4)

Class: Protein modification

Member: Glycosyltransferase GlyA, gene glyA (SP_1771), UniProt A0A0H2URH7
  Function: Involved in the polymorphic O-glycosylation of the serine-rich repeat protein PsrP. Catalyzes the fourth step in glycosylation of PsrP in this bacteria. Can transfer the sugar from UDP-galactose to the terminal sugar moiety of PsrP-GlcNAc-Glc-Gal or of PsrP-GlcNAc-Glc-Glc (using truncated substrates with the PsrP SSR1 domain) (PubMed:28246170). Has hydrolytic activity against UDP-galactose and to a lesser extent against UDP-glucose (PubMed:28246170).
  Evidence for the pathway: experimental (PMID:28246170)
Member: Glycosyltransferase GlyD, gene glyD (SP_1767), UniProt A0A0H2URB1
  Function: Involved in the polymorphic O-glycosylation of the serine-rich repeat protein PsrP. Catalyzes the third step in glycosylation PsrP in this bacteria. Transfers glucose from UDP-glucose to the terminal glucose moiety of already-glycosylated PsrP (using truncated substrates with PsrP SSR1-GlcNAc-Glc); the C-terminal GT-D domain is sufficient for this reaction in vitro. Also transfers galactose from UDP-galactose to the terminal glucose moiety of already-glycosylated PsrP; the C-terminal GT-D domain is also sufficient for this reaction in vitro. Activity is much higher with UDP-glucose, and the enzyme has a very marked preference for PsrP substrate that has already been modified by GlcNAc and glucose. In vitro has hydrolytic activity against UDP-galactose and to a lesser extent against UDP-glucose.
  Function: Also catalyzes the fourth step in glycosylation of PsrP in this bacteria. Can transfer the sugar from both UDP-glucose and UDP-galactose to the terminal sugar moiety of PsrP-GlcNAc-Glc-Glc and PsrP-GlcNAc-Glc-Gal; the C-terminal GT-D domain is also sufficient for this reaction in vitro (using truncated substrates with glycosylated PsrP SSR1). The N-terminal GT-D domain can transfer galactose from UDP-galactose to PsrP-GlcNAc-Glc-Gal or PsrP-GlcNAc-Glc-Glc in the fourth step.
  Evidence for the pathway: experimental (PMID:28246170)
Member: Glycosyltransferase GlyE, gene glyE (SP_1766), UniProt A0A0H2URJ6
  Cofactors: Mn(2+)
  Function: Involved in the polymorphic O-glycosylation of the serine-rich repeat protein PsrP. Catalyzes the third step in glycosylation of PsrP in this bacteria. Transfers galactose from UDP-galactose to the terminal glucose moiety of already-glycosylated PsrP (using the short substrate PsrP-GlcNAc-Glc). Has a very marked preference for PsrP substrate that has already been modified by GlcNAc and glucose. Has hydrolytic activity against UDP-galactose but none against UDP-glucose.
  Function: Also catalyzes the fourth step in glycosylation of PsrP in this bacteria. Can transfer the sugar from UDP-galactose to the terminal sugar moiety of PsrP-GlcNAc-Glc-Glc and of PsrP-GlcNAc-Glc-Gal.
  Evidence for the pathway: experimental (PMID:28246170)
Member: Glycosyltransferase GlyG, gene glyG (SP_1764), UniProt A0A0H2UR96
  Function: Involved in the polymorphic O-glycosylation of the serine-rich repeat protein PsrP. Catalyzes the third step in glycosylation PsrP in this bacteria. Transfers glucose from UDP-glucose to the terminal glucose moiety of already-glycosylated PsrP (using truncated substrates with PsrP SSR1-GlcNAc-Glc). Has a marked preference for PsrP substrate that has already been modified by GlcNAc and glucose. In vitro has hydrolytic activity against UDP-glucose and to a lesser extent against UDP-galactose.
  Function: Also catalyzes the fourth step in glycosylation of the serine-rich repeat protein PsrP in this bacteria. Can transfer the sugar from UDP-glucose (and much less well from UDP-galactose) to the terminal sugar moiety of PsrP-GlcNAc-Glc-Gal or of PsrP-GlcNAc-Glc-Glc.
  Evidence for the pathway: experimental (PMID:28246170)
Member: Glucosyltransferase 3, gene gtf3 (SP_1768), UniProt A0A0H2UR93, EC 2.4.1.-
  Function: Required for polymorphic O-glycosylation of the serine-rich repeat protein PsrP. Catalyzes the second step in glycosylation of the serine-rich repeat protein in this bacteria. Transfers glucose from UDP-glucose to the terminal GlcNAc moiety of 3-O-(N-acetyl-alpha-D-glucosaminyl)-L-seryl-[protein] which results from the first glycosylation step of PsrP (using the short substrate SRR1-GlcNAc) (PubMed:21653318, PubMed:25404702, PubMed:28246170). Has weak hydrolytic activity against UDP-glucose and even weaker activity on UDP-galactose (PubMed:28246170). Does not complement deletion of the gtf3 gene from S.parasanguinis strain FW213 (PubMed:21653318).
  Evidence for the pathway: experimental (PMID:21653318, PMID:25404702, PMID:28246170)
Member: UDP-N-acetylglucosamine--peptide N-acetylglucosaminyltransferase GtfA subunit, gene gtfA (SP_1758), UniProt A0A0H2URG7, EC 2.4.1.-
  L-seryl-[protein] + UDP-N-acetyl-alpha-D-glucosamine = 3-O-[N-acetyl-alpha-D-glucosaminyl]-L-seryl-[protein] + UDP + H(+) [RHEA:59872] PMID:24936067
  Location: Cytoplasm. Cell membrane; Peripheral membrane protein
  Function: Required for the polymorphic O-glycosylation of serine-rich repeat protein PsrP. Catalyzes the first step in glycosylation by transferring N-acetylglucosamine from UDP-GlcNAc to serine residues in PsrP (PubMed:24936067, PubMed:28246170). Part of the accessory SecA2/SecY2 system specifically required to export serine-rich repeat cell wall proteins encoded upstream in the same operon (Probable). The GtfA-GtfB complex adds GlcNAc from UDP-GlcNAc to PsrP (experimentally characterized with truncated PsrP-SSR1 constructs); this subunit alone has weak N-acetylglucosaminyl transferase activity that is 10-fold stimulated by GtfB. The complex requires at least a 25 residue-long peptide for activity; the in vitro assay has only been seen to glycosylate Ser residues (PubMed:24936067). The alpha linkage was shown in L.reuteri.
  Evidence for the pathway: experimental (PMID:24936067, PMID:28246170)
Member: UDP-N-acetylglucosamine--peptide N-acetylglucosaminyltransferase stabilizing protein GtfB, gene gtfB (SP_1757), UniProt A0A0H2UR90
  Location: Cell membrane; Peripheral membrane protein
  Function: Required for the polymorphic O-glycosylation of the serine-rich repeat protein PsrP. A stabilizing protein that is part of the accessory SecA2/SecY2 system specifically required to export serine-rich repeat cell wall proteins encoded upstream in the same operon. The GtfA-GtfB complex adds GlcNAc from UDP-GlcNAc to PsrP, attaching the first sugar residue. Stabilizes the glycosylation activity of GtfA (By similarity) (PubMed:24936067, PubMed:28246170). Has no N-acetylglucosaminyl transferase activity on its own (PubMed:24936067).
  Evidence for the pathway: experimental (PMID:24936067, PMID:28246170)
